hypothetical protein (PA3605)

Organism: Pseudomonas aeruginosa PAO1
Location: Cytoplasmic Membrane

Gene Ontology:
Component: membrane